RHEA:69863: a uridine in mRNA + S-adenosyl-L-methionine = a 5-methyluridine in mRNA + S-adenosyl-L-homocysteine + H(+)

Left side:
- a uridine in mRNA: GENERIC:14658; reactive part UMP residue (CHEBI:65315)
- S-adenosyl-L-methionine [S-adenosyl-L-methionine zwitterion]: CHEBI:59789; formula C15H23N6O5S, charge 1; SMILES C[S+](CC[C@H]([NH3+])C(=O)[O-])C[C@H]1O[C@@H](n2cnc3c(N)ncnc32)[C@H](O)[C@@H]1O
Right side:
- a 5-methyluridine in mRNA: GENERIC:17793; reactive part 5-methyluridine 5'-phosphate residue (CHEBI:74447)
- S-adenosyl-L-homocysteine [S-adenosyl-L-homocysteine zwitterion]: CHEBI:57856; formula C14H20N6O5S, charge 0; SMILES Nc1ncnc2c1ncn2[C@@H]1O[C@H](CSCC[C@H]([NH3+])C(=O)[O-])[C@@H](O)[C@H]1O
- H(+) [hydron]: CHEBI:15378; formula H, charge 1; SMILES [H+]
Reaction SMILES (left to right): *O[C@H]1[C@@H](O)[C@H](N2C=CC(=O)NC2=O)O[C@@H]1COP(*)(=O)[O-].C[S+](CC[C@H]([NH3+])C(=O)[O-])C[C@H]1O[C@@H](N2C=NC3=C2N=CN=C3N)[C@H](O)[C@@H]1O>>*O[C@H]1[C@@H](O)[C@H](N2C=C(C)C(=O)NC2=O)O[C@@H]1COP(*)(=O)[O-].NC1=NC=NC2=C1N=CN2[C@@H]1O[C@H](CSCC[C@H]([NH3+])C(=O)[O-])[C@@H](O)[C@H]1O.[H+]
Status: approved, chemically balanced.
Specific form of: a uridine in RNA + S-adenosyl-L-methionine = a 5-methyluridine in RNA + S-adenosyl-L-homocysteine + H(+) (RHEA:69867)

Enzymes curated in Swiss-Prot (2 proteins, 2 organisms):
- Homo sapiens (Human): TRMT2A, tRNA (uracil-5-)-methyltransferase homolog A (Q8IZ69; physiological direction left-to-right; experimental; PMID:34123281)
- Mus musculus (Mouse): Trmt2a, tRNA (uracil-5-)-methyltransferase homolog A (Q8BNV1; physiological direction left-to-right; by similarity)

Literature: PMID:34123281
